A KEGG ortholog group

[Functional classification]
  KEGG Orthology (KO) > Brite Hierarchies > Protein families: genetic information processing > Membrane trafficking
  KEGG Orthology (KO) > Brite Hierarchies > Protein families: signaling and cellular processes > Cytokines and neuropeptides
  Membrane trafficking > Exocytosis > Others > Others
  Cytokines and neuropeptides > Neuropeptides > GPCR binding

Name of this ortholog: chromogranin-B
KEGG ortholog K19991
Symbol: CHGB

[Genes in model organisms]
  Homo sapiens (human): CHGB
  Mus musculus (house mouse): Chgb
  Rattus norvegicus (rat): Chgb
  Danio rerio (zebrafish): chgb

[References]
  Machado JD et al. Chromogranins A and B as regulators of vesicle cargo and exocytosis. Cell Mol Neurobiol 30:1181-7 (2010) doi:10.1007/s10571-010-9584-y
  Dominguez N et al. The functional role of chromogranins in exocytosis. J Mol Neurosci 48:317-22 (2012) doi:10.1007/s12031-012-9736-2
